Tea-Derived Polyphenols Enhance Drought Resistance of Tea Plants (Camellia sinensis) by Alleviating Jasmonate–Isoleucine Pathway and Flavonoid Metabolism Flow
Tea-Derived Polyphenols Enhance Drought Resistance of Tea Plants (Camellia sinensis) by Alleviating Jasmonate–Isoleucine Pathway and Flavonoid Metabolism Flow. Haoming Zuo, et al. Int J Mol Sci. 2024 Apr;25(7):3817. PMC11011871, F9

The putative steps for EXTP to mitigate the growth response of tea plants under drought stress. Blue boxes represent corresponding substances or transcription factors, purple boxes represent metabolic pathways that do not positively affect tea plants, orange boxes represent co-responsive substances or metabolic pathways that actively resist stress in tea plants, orange human circles represent photosynthetic system responses, black arrows indicate signaling or substance effects, red arrows indicate up-regulation of corresponding gene expression or metabolite abundance, and blue arrows indicate down-regulation of substances.
